Ligand: Klk7
Organism: Mus musculus
Protein name: Kallikrein-7

Receptors in cell-cell communication lists:
F2rl1 (Proteinase-activated receptor 2): listed by CellChatDB v2; KLK signalling; secreted signaling; PMID 33543017